6 malonyl-CoA + 2 acetyl-CoA + 5 H(+) = o-orsellinate depside + 6 CO2 + 8 CoA + H2O
Rhea reaction RHEA:72467

Left side:
- 6 x malonyl-CoA [malonyl-CoA(5−)]: CHEBI:57384; formula C24H33N7O19P3S, charge -5; SMILES CC(C)(COP(=O)([O-])OP(=O)([O-])OC[C@H]1O[C@@H](n2cnc3c(N)ncnc32)[C@H](O)[C@@H]1OP(=O)([O-])[O-])[C@@H](O)C(=O)NCCC(=O)NCCSC(=O)CC(=O)[O-]
- 2 x acetyl-CoA [acetyl-CoA(4−)]: CHEBI:57288; formula C23H34N7O17P3S, charge -4; SMILES CC(=O)SCCNC(=O)CCNC(=O)[C@H](O)C(C)(C)COP(=O)([O-])OP(=O)([O-])OC[C@H]1O[C@@H](n2cnc3c(N)ncnc32)[C@H](O)[C@@H]1OP(=O)([O-])[O-]
- 5 x H(+) [hydron]: CHEBI:15378; formula H, charge 1; SMILES [H+]
Right side:
- o-orsellinate depside [o-orsellinate depsidate(1−)]: CHEBI:57548; formula C16H13O7, charge -1; SMILES Cc1cc(OC(=O)c2c(C)cc(O)cc2O)cc(O)c1C(=O)[O-]
- H2O [water]: CHEBI:15377; formula H2O, charge 0; SMILES O
- 6 x CO2 [carbon dioxide]: CHEBI:16526; formula CO2, charge 0; SMILES O=C=O
- 8 x CoA [coenzyme A(4−)]: CHEBI:57287; formula C21H32N7O16P3S, charge -4; SMILES CC(C)(COP(=O)([O-])OP(=O)([O-])OC[C@H]1O[C@@H](n2cnc3c(N)ncnc32)[C@H](O)[C@@H]1OP(=O)([O-])[O-])[C@@H](O)C(=O)NCCC(=O)NCCS
Reaction SMILES (left to right): CC(C)(COP(=O)([O-])OP(=O)([O-])OC[C@H]1O[C@@H](N2C=NC3=C2N=CN=C3N)[C@H](O)[C@@H]1OP(=O)([O-])[O-])[C@@H](O)C(=O)NCCC(=O)NCCSC(=O)CC(=O)[O-].CC(C)(COP(=O)([O-])OP(=O)([O-])OC[C@H]1O[C@@H](N2C=NC3=C2N=CN=C3N)[C@H](O)[C@@H]1OP(=O)([O-])[O-])[C@@H](O)C(=O)NCCC(=O)NCCSC(=O)CC(=O)[O-].CC(C)(COP(=O)([O-])OP(=O)([O-])OC[C@H]1O[C@@H](N2C=NC3=C2N=CN=C3N)[C@H](O)[C@@H]1OP(=O)([O-])[O-])[C@@H](O)C(=O)NCCC(=O)NCCSC(=O)CC(=O)[O-].CC(C)(COP(=O)([O-])OP(=O)([O-])OC[C@H]1O[C@@H](N2C=NC3=C2N=CN=C3N)[C@H](O)[C@@H]1OP(=O)([O-])[O-])[C@@H](O)C(=O)NCCC(=O)NCCSC(=O)CC(=O)[O-].CC(C)(COP(=O)([O-])OP(=O)([O-])OC[C@H]1O[C@@H](N2C=NC3=C2N=CN=C3N)[C@H](O)[C@@H]1OP(=O)([O-])[O-])[C@@H](O)C(=O)NCCC(=O)NCCSC(=O)CC(=O)[O-].CC(C)(COP(=O)([O-])OP(=O)([O-])OC[C@H]1O[C@@H](N2C=NC3=C2N=CN=C3N)[C@H](O)[C@@H]1OP(=O)([O-])[O-])[C@@H](O)C(=O)NCCC(=O)NCCSC(=O)CC(=O)[O-].CC(=O)SCCNC(=O)CCNC(=O)[C@H](O)C(C)(C)COP(=O)([O-])OP(=O)([O-])OC[C@H]1O[C@@H](N2C=NC3=C2N=CN=C3N)[C@H](O)[C@@H]1OP(=O)([O-])[O-].CC(=O)SCCNC(=O)CCNC(=O)[C@H](O)C(C)(C)COP(=O)([O-])OP(=O)([O-])OC[C@H]1O[C@@H](N2C=NC3=C2N=CN=C3N)[C@H](O)[C@@H]1OP(=O)([O-])[O-].[H+].[H+].[H+].[H+].[H+]>>CC1=C(C(=O)[O-])C(O)=CC(OC(=O)C2=C(C)C=C(O)C=C2O)=C1.O=C=O.O=C=O.O=C=O.O=C=O.O=C=O.O=C=O.CC(C)(COP(=O)([O-])OP(=O)([O-])OC[C@H]1O[C@@H](N2C=NC3=C2N=CN=C3N)[C@H](O)[C@@H]1OP(=O)([O-])[O-])[C@@H](O)C(=O)NCCC(=O)NCCS.CC(C)(COP(=O)([O-])OP(=O)([O-])OC[C@H]1O[C@@H](N2C=NC3=C2N=CN=C3N)[C@H](O)[C@@H]1OP(=O)([O-])[O-])[C@@H](O)C(=O)NCCC(=O)NCCS.CC(C)(COP(=O)([O-])OP(=O)([O-])OC[C@H]1O[C@@H](N2C=NC3=C2N=CN=C3N)[C@H](O)[C@@H]1OP(=O)([O-])[O-])[C@@H](O)C(=O)NCCC(=O)NCCS.CC(C)(COP(=O)([O-])OP(=O)([O-])OC[C@H]1O[C@@H](N2C=NC3=C2N=CN=C3N)[C@H](O)[C@@H]1OP(=O)([O-])[O-])[C@@H](O)C(=O)NCCC(=O)NCCS.CC(C)(COP(=O)([O-])OP(=O)([O-])OC[C@H]1O[C@@H](N2C=NC3=C2N=CN=C3N)[C@H](O)[C@@H]1OP(=O)([O-])[O-])[C@@H](O)C(=O)NCCC(=O)NCCS.CC(C)(COP(=O)([O-])OP(=O)([O-])OC[C@H]1O[C@@H](N2C=NC3=C2N=CN=C3N)[C@H](O)[C@@H]1OP(=O)([O-])[O-])[C@@H](O)C(=O)NCCC(=O)NCCS.CC(C)(COP(=O)([O-])OP(=O)([O-])OC[C@H]1O[C@@H](N2C=NC3=C2N=CN=C3N)[C@H](O)[C@@H]1OP(=O)([O-])[O-])[C@@H](O)C(=O)NCCC(=O)NCCS.CC(C)(COP(=O)([O-])OP(=O)([O-])OC[C@H]1O[C@@H](N2C=NC3=C2N=CN=C3N)[C@H](O)[C@@H]1OP(=O)([O-])[O-])[C@@H](O)C(=O)NCCC(=O)NCCS.[H]O[H]
Status: approved, chemically balanced.
Cross-references: MetaCyc RXN-22748

Enzymes curated in Swiss-Prot (2 proteins, 2 organisms):
- Preussia isomera (Coprophilous fungus) (Honoratia pisana): Preu6, Non-reducing polyketide synthase Preu6 (P9WET2; physiological direction left-to-right; experimental; PMID:35602042)
- Pseudevernia furfuracea (Tree moss): PFUR17_0229, Non-reducing polyketide synthase PFUR17_0229 (P9WES9; physiological direction left-to-right; experimental; PMID:34430202)

Literature: PMID:34430202, PMID:35602042
